# NFATC2 mutation
KEGG variant 4773v1, Homo sapiens
Type: Loss of function
Gene: NFATC2  nuclear factor of activated T cells 2

## Variations
- mutations; OmimVar: 600490

## Networks
- Efferocytosis (nt06535)

## Diseases
- Joint contracture, osteochondromas, and B-cell lymphoma (H02664)

## References
- Sharma M et al. Human complete NFAT1 deficiency causes a triad of joint contractures, osteochondromas, and B-cell malignancy. Blood 140:1858-1874 (2022) doi:10.1182/blood.2022015674
